A compound

## Properties
- Formula: C46H64O6
- Exact mass: 712.4703
- Mol weight: 712.99

## Reactions
- Hydroxychlorobactene <=> this compound (R07544)
- this compound <=> Hydroxychlorobactene glucoside ester (R07545)

## Pathways
- Carotenoid biosynthesis (map00906)
- Biosynthesis of secondary metabolites (map01110)

## Classification
- Lipids > PR  Prenol lipids > PR01 Isoprenoids > PR0107 C40 isoprenoids (tetraterpenes)

Name of this compound: Hydroxychlorobactene glucoside
KEGG compound C15914

## Cross-references
- PubChem: 47205232
- LIPIDMAPS: LMPR01070166
- NIKKAJI: J1.119.317J
